Relations of Homo sapiens TPTE2P2 in Comparative Toxicogenomics Database, through Pathway Commons

TPTE2P2 is affected by valproic acid [PMID 24935251].